# Crp regulon

Organism: Shewanella piezotolerans WP3
Source: RegPrecise 3
Regulator type: Transcription factor
Regulation mode: repressor (activator)
Size: 262 genes in 136 operons
Method: comparative genomics reconstruction; positions are relative to the first gene's start codon

Regulated operons:
- fumB. Site: AAATGTGATGTTTAACTCAAAG at -162 (score 4.4). Genes: fumB (swp_2633): Fumarate hydratase class I, aerobic (EC 4.2.1.2).
- purH-purD. Site: TATTGTGAAATCGCGCAGAAAA at -181 (score 4.1). Genes: purH (swp_4724): IMP cyclohydrolase (EC 3.5.4.10) / Phosphoribosylaminoimidazolecarboxamide formyltransferase (EC 2.1.2.3); purD (swp_4725): Phosphoribosylamine--glycine ligase (EC 6.3.4.13).
- icd. Site: AAACGTGAGATTGCTCACCTTT at -293 (score 4.6). Genes: icd (swp_3606): Isocitrate dehydrogenase [NAD] (EC 1.1.1.41).
- cytcB. Site: AAATATTACCCCGATCACATAA at -95 (score 4.4). Genes: cytcB (swp_5075): diheme cytochrome c4.
- yniC. Sites: AAGTATGAATCAGATCACACTT at -283 (score 4.4); AACACTGAGATTAATCACATAA at -177 (score 3.7); TTTCGTAAAGCTAAACACAATA at -101 (score 3.7). Genes: yniC (swp_4741): 2-deoxyglucose-6-phosphate hydrolase YniC.
- fadE. Site: AAATTTGATCTGCCGCTCAATT at -67 (score 4.4). Genes: fadE (swp_3422): acyl-CoA dehydrogenase, short-chain specific (EC 1.3.99.2).
- SO1482. Site: AACTGTGATCTCTATCACCGAC at -184 (score 4.4). Genes: SO1482 (swp_3568): tonB-dependent receptor, putative.
- pilZ. Site: ATTCGTGCTGAAAATCAAATTT at -217 (score 4.4). Genes: pilZ (swp_4772): type IV pilus assembly PilZ.
- SO2637. Site: ATTTGTGATCCATGTGGCAATT at -143 (score 4.3). Genes: SO2637 (swp_1858): hypothetical protein.
- SO0355-SO0354. Site: AAAGTTGTCATAGATCACATTT at -127 (score 3.9). Genes: SO0355 (swp_0315): long-chain-fatty-acid--CoA ligase (EC 6.2.1.3); SO0354 (swp_0314): inner membrane protein YrbG, predicted calcium/sodium:proton antiporter.
- SO0296. Site: ATGAGTGATCTTGTTCATAGTA at -120 (score 4.3). Genes: SO0296 (swp_2077): integral membrane domain protein.
- deoA-deoB-deoD-2. Site: AAGTGTGATCTAAATCTAATTA at -139 (score 4.8). Genes: deoA (swp_1230): thymidine phosphorylase (EC 2.4.2.4); deoB (swp_1231): phosphopentomutase (EC 5.4.2.7); deoD-2 (swp_1232): purine nucleoside phosphorylase (EC 2.4.2.1).
- Sputcn32_0777. Site: AAACGTGATCAACAGCATCTTT at -64 (score 4.1). Genes: Sputcn32_0777 (swp_4510): hypothetical protein.
- SO1419-SO1420. Site: AAATGTTATCTCTGTCAAACAA at -119 (score 4.5). Genes: SO1419 (swp_2516): lipoprotein, putative; SO1420 (swp_2517): outer membrane porin, putative.
- yceI-SO2891. Site: TACATTGATATCTATCACTATT at -42 (score 3.8). Genes: yceI (swp_3020): hypothetical protein; SO2891 (swp_3019): type IIA topoisomerase, B subunit.
- petA-petB-petC-sspA-sspB. Site: AACTATGATCTGGTTCTAATTT at -131 (score 4.2). Genes: petA (swp_0793): ubiquinol-cytochrome C reductase iron-sulfur subunit (EC 1.10.2.2); petB (swp_0794): ubiquinol--cytochrome c reductase, cytochrome B subunit (EC 1.10.2.2); petC (swp_0795): ubiquinol cytochrome C oxidoreductase, cytochrome C1 subunit; sspA (swp_0796): stringent starvation protein A; sspB (swp_0797): stringent starvation protein B.
- swp_3538. Site: TTCCTTGATCGAGATCACACAA at -271 (score 4.4). Genes: swp_3538: hypothetical protein.
- swp_1867-icd. Site: AAGTGTGATCCGCAACTAAATT at -21 (score 4.2). Genes: swp_1867: hypothetical protein swp_1867; icd (swp_1868): isocitrate dehydrogenase [NADP] (EC 1.1.1.42); monomeric isocitrate dehydrogenase [NADP] (EC 1.1.1.42).
- SO0141. Site: ATTCGTGACCTAGATTAGACTT at -156 (score 4). Genes: SO0141 (swp_0168): sensory box/GGDEF family protein.
- ycbW. Sites: TTTAATAATATAGATCATAAAA at -239 (score 3.8); TATTTTGATATTGATGAAATTA at -143 (score 4.1); ATATGGAATTTCTATCACCTTT at -2 (score 4). Genes: ycbW (swp_2809): probable membrane protein YcbW.
- Sfri_2271-Sfri_2272-Sfri_2273-Sfri_2274. Site: CTCTATGATATAGCTCACAGAT at -100 (score 4.1). Genes: Sfri_2271 (swp_1789): permease of the major facilitator superfamily; Sfri_2272 (swp_1790): hypothetical protein; Sfri_2273 (swp_1791): nitrogen regulatory protein P-II; Sfri_2274 (swp_1792): hypothetical protein.
- swp_5035-swp_5034-SO4505-SO4506-SO4507-SO4508-SO4509-fdhB-1-SO4511. Sites: TTATGAGATTTCAATTACCTTT at -148 (score 4); AAGTTAGCTGCAGATCACACTT at -87 (score 3.8). Genes: swp_5035: hypothetical protein swp_5035; swp_5034: hypothetical protein; SO4505 (swp_5033): hypothetical protein probably related to Formate dehydrogenase function; SO4506 (swp_5032): iron-sulfur cluster-binding protein; SO4507 (swp_5031): putative formate dehydrogenase-specific chaperone; SO4508 (swp_5030): formate dehydrogenase subunit or accessory protein; SO4509 (swp_5029): formate dehydrogenase-O, major subunit (EC 1.2.1.2); fdhB-1 (swp_5028): formate dehydrogenase-O, iron-sulfur subunit (EC 1.2.1.2); putative formate dehydrogenase iron-sulfur subunit (EC 1.2.1.2); SO4511 (swp_5027): formate dehydrogenase -O, gamma subunit (EC 1.2.1.2).
- SO4118. Site: TATAGCGATAAAGTTAAAATTT at -181 (score 3.8). Genes: SO4118 (swp_0481): NADP-dependent malic enzyme (EC 1.1.1.40).
- cadC-SO0941. Site: TTTATTGATCTAGATCTAATAA at -258 (score 4.3). Genes: cadC (swp_4010): transcriptional regulator-related protein; SO0941 (swp_4009): hypothetical protein.
- pckA. Site: TTTTTTGATCTAGTCCACATAT at -113 (score 4.9). Genes: pckA (swp_0182): phosphoenolpyruvate carboxykinase [ATP] (EC 4.1.1.49).
- Sama_2899. Site: TATTGTGACCGGTTACGCAGTA at -157 (score 4.2). Genes: Sama_2899 (swp_4120): transcriptional regulator, LysR family.
- SO3987. Site: TACTGTGATCGATATCACGTCT at -4 (score 4.6). Genes: SO3987 (swp_4346): hypothetical protein.
- cadC. Site: TAACGTGCTAAAGCTCACGAAA at -248 (score 4.2). Genes: cadC (swp_4239): transcriptional regulator-related protein.
- fadD-2. Site: ATGCGCGATTTGCATTACCTTT at -222 (score 3.7). Genes: fadD-2 (swp_3965): long-chain-fatty-acid--CoA ligase (EC 6.2.1.3).
- Sama_3134. Site: TTTTGTGATCTGCCTCACAAAT at -100 (score 5.7). Genes: Sama_3134 (swp_0564): membrane protein.
- cobA-cysD-cysN-Shew_1424-cysC. Site: TTTTATGATATGCATCACCTCA at -119 (score 4.3). Genes: cobA (swp_4059): uroporphyrinogen-III methyltransferase (EC 2.1.1.107); cysD (swp_4058): sulfate adenylyltransferase subunit 2 (EC 2.7.7.4); cysN (swp_4057): sulfate adenylyltransferase subunit 1 (EC 2.7.7.4); Shew_1424 (swp_4056): sulfate permease, Trk-type; cysC (swp_4055): adenylylsulfate kinase (EC 2.7.1.25).
- cysC. Site: TTTTGTTATGACGGTTGCATTT at -204 (score 3.9). Genes: cysC (swp_1592): adenylylsulfate kinase (EC 2.7.1.25).
- yhgI. Site: AAATGTGATCAGAACTGCGTTA at -131 (score 3.8). Genes: yhgI (swp_4841): NfuA Fe-S protein maturation.
- sdhC-SO1927.1-sdhA-sdhB-sucA-sucB-sucC-sucD. Site: AACTGTGACCTAGTTCACGGAT at -20 (score 4.6). Genes: sdhC (swp_2955): Succinate dehydrogenase cytochrome b-556 subunit; SO1927.1 (swp_2953): Succinate dehydrogenase hydrophobic membrane anchor protein; sdhA (swp_2952): succinate dehydrogenase flavoprotein subunit (EC 1.3.99.1); sdhB (swp_2950): succinate dehydrogenase iron-sulfur protein (EC 1.3.99.1); sucA (swp_2949): 2-oxoglutarate dehydrogenase E1 component (EC 1.2.4.2); sucB (swp_2948): dihydrolipoamide succinyltransferase component (E2) of 2-oxoglutarate dehydrogenase complex (EC 2.3.1.61); sucC (swp_2947): succinyl-CoA ligase [ADP-forming] beta chain (EC 6.2.1.5); sucD (swp_2946): succinyl-CoA ligase [ADP-forming] alpha chain (EC 6.2.1.5).
- SO3774. Site: AAAGGTGTCGCTCGTCACATTT at -137 (score 3.9). Genes: SO3774 (swp_0809): proline dehydrogenase (EC 1.5.99.8) (Proline oxidase) / delta-1-pyrroline-5-carboxylate dehydrogenase (EC 1.5.1.12).
- nrfA. Site: AAATGTGAGCAACAACACGTTC at -150 (score 4). Genes: nrfA (swp_3958): cytochrome c552 precursor (EC 1.7.2.2).
- fixA-fixB-fixC-fixX. Site: AAGTGTGACGAACATAACATTA at -269 (score 4.7). Genes: fixA (swp_4939): electron transfer flavoprotein, beta subunit FixA; fixB (swp_4940): electron transfer flavoprotein, alpha subunit FixB; fixC (swp_4941): probable electron transfer flavoprotein-quinone oxidoreductase FixC (EC 1.5.5.-); fixX (swp_4942): ferredoxin-like protein FixX.
- swp_1054-SO3681. Site: TTTTGTGAGCAAGATCAACTTC at -79 (score 4.3). Genes: swp_1054: hypothetical protein; SO3681 (swp_1055): universal stress protein family.
- nadC. Site: TTATGCGCCCTTCATCACCCTA at -123 (score 3.8). Genes: nadC (swp_3241): di-and tricarboxylate transporter.
- Sbal_1323-Sbal_1324-Sbal_1325-swp_3812-Sden_0716-Sbal_1327-marR. Site: TTCTGTGATTCAGGTCGCAAAT at -141 (score 4.7). Genes: Sbal_1323 (swp_3809): HTH-type transcriptional regulator BetI; Sbal_1324 (swp_3810): betaine aldehyde dehydrogenase (EC 1.2.1.8); Sbal_1325 (swp_3811): choline dehydrogenase (EC 1.1.99.1); swp_3812: hypothetical protein swp_3812; Sden_0716 (swp_3813): predicted choline transporter BetT-II; Sbal_1327 (swp_3814): conserved hypothetical protein 2001; marR (swp_3815): transcriptional regulator, MarR family.
- apbE. Site: TTGTTTGACAGAGATAACATTT at -105 (score 4.4). Genes: apbE (swp_2515): thiamin biosynthesis lipoprotein ApbE.
- SO3090-SO3091-swp_3144-SO3093-SO3094-SO3095. Site: AAGTGTGATCTGATTCTAACTT at -97 (score 4.6). Genes: SO3090 (swp_3141): MoxR-like ATPase in aerotolerance operon; SO3091 (swp_3143): Conserved hypothetical protein; swp_3144: hypothetical protein; SO3093 (swp_3145): von Willebrand factor type A domain protein; SO3094 (swp_3146): TPR domain protein in aerotolerance operon; SO3095 (swp_3148): hypothetical protein.
- cyaC. Site: TCATTTGACTTAGATCACAAAT at -98 (score 4.6). Genes: cyaC (swp_3798): Adenylate cyclase (EC 4.6.1.1).
- ygbA. Site: TTTTGTGCGCACCTTCAAACTT at -96 (score 4). Genes: ygbA (swp_2171): nitrosative stress induced protein.
- SO3120. Site: AAACGCGATTTAAGTCACTTTC at -185 (score 3.7). Genes: SO3120 (swp_1670): oxidoreductase, Gfo/Idh/MocA family.
- SO4743-deoR-glmS. Site: TGTTGTGCGCGAGTTCACATTG at -117 (score 4.3). Genes: SO4743 (swp_5150): ferrichrome-iron receptor; deoR (swp_5149): transcriptional regulator of glmS gene, DeoR family; glmS (swp_5148): glucosamine--fructose-6-phosphate aminotransferase [isomerizing] (EC 2.6.1.16).
- astC-astA-astD-SO0620. Site: AACTGGTATTTTGATCACATTT at -140 (score 4.1). Genes: astC (swp_0747): Acetylornithine aminotransferase (EC 2.6.1.11) / N-succinyl-L,L-diaminopimelate aminotransferase (EC 2.6.1.17) / Succinylornithine transaminase (EC 2.6.1.81); astA (swp_0748): Arginine N-succinyltransferase (EC 2.3.1.109); astD (swp_0749): Succinylglutamic semialdehyde dehydrogenase (EC 1.2.1.71); SO0620 (swp_0750): FIG008480: hypothetical protein.
- ilvC. Site: TATAGTGATCTCAATCACAGCT at -77 (score 4.6). Genes: ilvC (swp_0358): Ketol-acid reductoisomerase (EC 1.1.1.86).
- scyA. Sites: CAATTTGATGTAGTTCGAATAT at -231 (score 4.4); TAACGCGATTTAAATCACAAAT at -131 (score 4.8). Genes: scyA (swp_2044): cytochrome c-type protein.
- argR. Site: ATTTATACTCTACATCATATTT at -140 (score 3.8). Genes: argR (swp_4101): arginine pathway regulatory protein ArgR, repressor of arg regulon.
- acnB. Sites: TTATGTGATTAATCTCAGTGTT at -245 (score 3.9); AAGTGTGATCTGATTCATACTT at -139 (score 4.9). Genes: acnB (swp_4740): aconitate hydratase 2 (EC 4.2.1.3) @ 2-methylisocitrate dehydratase (EC 4.2.1.99).
- hemG-SO3719. Sites: TTTTGTGAGGTAGGTAAAGGTA at -124 (score 3.9); TGATCTGATTCAATTAAAAATA at -77 (score 3.7). Genes: hemG (swp_4046): protoporphyrinogen IX oxidase, oxygen-independent, HemG (EC 1.3.-.-); SO3719 (swp_4045): hypothetical protein.
- udp. Sites: ATTTGTGAGTTAGATCATGTTT at -310 (score 4.7); AAGTGTGATCAGGTTAACCTTA at -92 (score 4.6). Genes: udp (swp_4702): Uridine phosphorylase (EC 2.4.2.3).
- SO2757. Site: ATTTGAGAGCAATATCACTTTT at -77 (score 4.1). Genes: SO2757 (swp_1820): Histidine permease YuiF.
- feoA-feoB. Sites: AAGCGTGATCTACGTCACACTG at -280 (score 4.6); AGTTGAGAGATTTGTCACATAA at -157 (score 4.2). Genes: feoA (swp_3271): Ferrous iron transport protein A; feoB (swp_3270): Ferrous iron transport protein B.
- SO2753. Site: TTGTGAGTCCTTAATCACGTTT at -248 (score 3.6). Genes: SO2753 (swp_1825): prolyl endopeptidase (EC 3.4.21.26).
- SO1539. Site: AAAGGTGAGCAATCTCACGTTT at -144 (score 4.2). Genes: SO1539 (swp_3605): Probable acylaminoacyl-peptidase (EC 3.4.19.1).
- atoB-mmsA-SO1679-SO1680-SO1681-mmsB-fabG. Site: AATGTTGAGCGAGATCACATTT at -175 (score 4.4). Genes: atoB (swp_3387): 3-ketoacyl-CoA thiolase [isoleucine degradation] (EC 2.3.1.16); mmsA (swp_3386): methylmalonate-semialdehyde dehydrogenase (EC 1.2.1.27); SO1679 (swp_3385): branched-chain acyl-CoA dehydrogenase (EC 1.3.99.12); SO1680 (swp_3384): enoyl-CoA hydratase [valine degradation] (EC 4.2.1.17) / enoyl-CoA hydratase [isoleucine degradation] (EC 4.2.1.17); SO1681 (swp_3383): 3-hydroxyisobutyryl-CoA hydrolase (EC 3.1.2.4); mmsB (swp_3382): 3-hydroxyisobutyrate dehydrogenase (EC 1.1.1.31); fabG (swp_3381): 3-hydroxyacyl-CoA dehydrogenase [isoleucine degradation] (EC 1.1.1.35).
- cyaA. Site: AAATGTGATCGGAGTCACATTT at -106 (score 5.5). Genes: cyaA (swp_0403): Adenylate cyclase (EC 4.6.1.1).
- cytcB. Site: AAATATTACCCCGATCACATAA at -95 (score 4.4). Genes: cytcB (swp_5075): Cytochrome c4.
- map. Site: TATTTTGAAAAAAAGCACAAAT at -93 (score 4.2). Genes: map (swp_3524): methionine aminopeptidase (EC 3.4.11.18).
- cydA-cydB. Site: AGGTGAGACGGTGATCACAATA at -231 (score 4.2). Genes: cydA (swp_1469): cytochrome d ubiquinol oxidase, subunit I, CydA; cydB (swp_1470): cytochrome d ubiquinol oxidase, subunit II, CydB.
- SO1326. Site: TTATTTGAGCTAGCGCTAATAA at -111 (score 3.8). Genes: SO1326 (swp_3802): COG1242: Predicted Fe-S oxidoreductase.
- engB. Site: TTATGTGATCGGGGTAATATTT at -96 (score 4.7). Genes: engB (swp_5074a): GTP-binding protein EngB.
- SO4154. Site: ATATTTGATATGTACCACCTTA at -9 (score 4.4). Genes: SO4154 (swp_4588): transcriptional regulator, LysR family.
- hmgA. Sites: TTTTTTGCTGTTGTTAGCAACT at -84 (score 3.5); AATTGATAACAAGATCACATTA at -61 (score 4.1). Genes: hmgA (swp_2870): Homogentisate 1,2-dioxygenase (EC 1.13.11.5).
- swp_4927. Site: TATTGCAAAGCGCCTCGCAAAT at -104 (score 3.7). Genes: swp_4927: hypothetical protein.
- SO4503-SO4502. Sites: AAGTGTGATCTGCAGCTAACTT at -86 (score 4.2); AAAGGTAATTGAAATCTCATAA at -25 (score 4). Genes: SO4503 (swp_5036): formate dehydrogenase chain D (EC 1.2.1.2); SO4502 (swp_5037): conserved domain protein.
- hemC-hemD-hemX-hemY. Site: AAATGTAATCCGTATCGCAACA at -40 (score 4.3). Genes: hemC (swp_0402): Porphobilinogen deaminase (EC 2.5.1.61); hemD (swp_0400): Uroporphyrinogen-III synthase (EC 4.2.1.75); hemX (swp_0399): Homolog of E. coli HemX protein; hemY (swp_0398): HemY domain-containing protein.
- SO2806. Site: AACTGTGAAAGGTATCACACAC at 27 (score 4.3). Genes: SO2806 (swp_1689): hypothetical protein.
- ompW. Sites: TTGCGTGTTGTATGTCACCAAA at -214 (score 4); AAATGTGATCGCGATCACTGCT at -161 (score 4.4). Genes: ompW (swp_3395): outer membrane protein W precursor.
- SO0919-Sfri_0687. Site: ATAAGCGATATAGCTCCCAATA at -161 (score 4). Genes: SO0919 (swp_4263): Serine transporter, putative; Sfri_0687 (swp_4262): L-serine dehydratase (EC 4.3.1.17).
- sel1. Site: TTTTTTGAACCTTATCAATAAA at -153 (score 3.8). Genes: sel1 (swp_0756): Sel1 domain protein repeat-containing protein precursor.
- SO0572. Site: TTTATTGACGATAGTCAAAAAA at -110 (score 3.6). Genes: SO0572 (swp_0563): enoyl-CoA hydratase (EC 4.2.1.17).
- swp_2362. Site: AAGCGTGACCTGTGTCACACTT at -310 (score 4.7). Genes: swp_2362: TonB-dependent receptor.
- mccA. Site: TTATGTGCTCTAGCGCATGTTT at -246 (score 4.1). Genes: mccA (swp_4657): cytochrome c, putative.
- nqrA-2-nqrB-2-nqrC-2-nqrD-1-nqrE-2-nqrF-2. Site: CAGCGTGATTGCGATCGCATTT at -132 (score 4.3). Genes: nqrA-2 (swp_1167): Na(+)-translocating NADH-quinone reductase subunit A (EC 1.6.5.-); nqrB-2 (swp_1168): Na(+)-translocating NADH-quinone reductase subunit B (EC 1.6.5.-); nqrC-2 (swp_1169): Na(+)-translocating NADH-quinone reductase subunit C (EC 1.6.5.-); nqrD-1 (swp_1170): Na(+)-translocating NADH-quinone reductase subunit D (EC 1.6.5.-); nqrE-2 (swp_1171): Na(+)-translocating NADH-quinone reductase subunit E (EC 1.6.5.-); nqrF-2 (swp_1172): Na(+)-translocating NADH-quinone reductase subunit F (EC 1.6.5.-).
- fadD1. Site: ATATGTGATGATAATCAAAATT at -153 (score 5). Genes: fadD1 (swp_2289): Long-chain-fatty-acid--CoA ligase (EC 6.2.1.3).
- SO3895. Sites: CGATGTGATCTTGATCTGGTTT at -245 (score 3.8); ATGTGTGATATTAATCATAGGT at -215 (score 3.9). Genes: SO3895 (swp_4512): HesA/MoeB/ThiF family protein related to EC-YgdL.
- SO4567-menD-SO4574-menC-SO4576. Site: ATATTTGATTCATCTCATATAC at -74 (score 4.3). Genes: SO4567 (swp_4791): transcriptional regulator, AsnC family; menD (swp_4792): 2-succinyl-5-enolpyruvyl-6-hydroxy-3-cyclohexene-1-carboxylic-acid synthase (EC 2.2.1.9); SO4574 (swp_4793): 2-succinyl-6-hydroxy-2,4-cyclohexadiene-1-carboxylate synthase (EC 4.2.99.20); menC (swp_4795): O-succinylbenzoate-CoA synthase (EC 4.2.1.-); SO4576 (swp_4796): O-succinylbenzoic acid--CoA ligase (EC 6.2.1.26).
- hutC-hutU-hutH. Site: ATTTGTGAGCTAGCTTGTATTT at -177 (score 4.2). Genes: hutC (swp_0132): histidine utilization repressor; hutU (swp_0133): urocanate hydratase (EC 4.2.1.49); hutH (swp_0134): histidine ammonia-lyase (EC 4.3.1.3).
- prlC. Sites: ATTTGCGAGGCGCTTTGCAATA at -311 (score 3.7); AAAATTGACTTTAGTCAAAGAT at -261 (score 3.6). Genes: prlC (swp_4926): Oligopeptidase A (EC 3.4.24.70).
- putP. Sites: ATTATTGAGCTATAGCTCAAAT at -72 (score 3.7); TATTGAGCTATAGCTCAAATAT at -70 (score 4.3). Genes: putP (swp_3151): proline/sodium symporter PutP (TC 2.A.21.2.1) @ propionate/sodium symporter.
- cdd. Site: AAGTGCGATCTCTGTCGCATTC at -82 (score 4.1). Genes: cdd (swp_3037): cytidine deaminase (EC 3.5.4.5).
- fadI-fadJ. Site: AAGTTAGAATCAGATCACACTT at -122 (score 3.9). Genes: fadI (swp_3140): 3-ketoacyl-CoA thiolase (EC 2.3.1.16); fadJ (swp_3139): Enoyl-CoA hydratase (EC 4.2.1.17) / Delta(3)-cis-delta(2)-trans-enoyl-CoA isomerase (EC 5.3.3.8) / 3-hydroxyacyl-CoA dehydrogenase (EC 1.1.1.35) / 3-hydroxybutyryl-CoA epimerase (EC 5.1.2.3).
- modE. Site: TTCTGCGACTTACTTCAAATAA at -105 (score 4.1). Genes: modE (swp_0644): molybdate-binding domain of ModE.
- swp_4930. Site: TAATGTGCCCCAAGTTACATTT at -80 (score 4.3). Genes: swp_4930: transcriptional regulator, LysR family.
- SO0543. Site: TTTTGTTACACAGATCGCATAT at -156 (score 4.6). Genes: SO0543 (swp_0532): hypothetical protein.
- phhA-phhB. Site: AACTGTGATCTGGTTAACAAAA at -76 (score 5). Genes: phhA (swp_1650): Phenylalanine-4-hydroxylase (EC 1.14.16.1); phhB (swp_1651): Pterin-4-alpha-carbinolamine dehydratase (EC 4.2.1.96).
- ccoN-ccoO-ccoQ-ccoP. Sites: TAGCTTGATCTAGATCAACTTT at -221 (score 4.3); TTTTTTGACATAGCTCAAGTAT at -178 (score 4.4). Genes: ccoN (swp_2572): Cbb3-type cytochrome c oxidase, subunit I, CcoN; ccoO (swp_2573): Cbb3-type cytochrome c oxidase, subunit II, CcoO; ccoQ (swp_2574): Cbb3-type cytochrome c oxidase, subunit IV, CcoQ; ccoP (swp_2575): Cbb3-type cytochrome c oxidase, subunit III, CcoP.
- swp_1711. Site: AAAATTGATCTAGATCAATAAA at -21 (score 4.1). Genes: swp_1711: hypothetical protein.
- hmgR. Site: TAATGTGATCTTGTTATCAATT at -115 (score 4.9). Genes: hmgR (swp_2869): Tyrosine degradation transcriptional regulator, LysR family.
- fadB-fadA. Site: TTATGTGATTAGTCGCACACTG at -127 (score 4.4). Genes: fadB (swp_0035): enoyl-CoA hydratase (EC 4.2.1.17) / delta(3)-cis-delta(2)-trans-enoyl-CoA isomerase (EC 5.3.3.8) / 3-hydroxyacyl-CoA dehydrogenase (EC 1.1.1.35) / 3-hydroxybutyryl-CoA epimerase (EC 5.1.2.3); fadA (swp_0034): 3-ketoacyl-CoA thiolase (EC 2.3.1.16) @ acetyl-CoA acetyltransferase (EC 2.3.1.9).
- Spea_1673. Site: AGTTGTTAAGTCGCTCTCAATT at -311 (score 4). Genes: Spea_1673 (swp_1953): hypothetical protein.
- frdC1-fdrC2-frdA-frdB. Sites: TAGGGTGAGCAAAGTCACGATT at -106 (score 3.8); TTTGTTGATCTATCTCACTGTT at -94 (score 3.9). Genes: frdC1 (swp_0428): Fumarate reductase cytochrome b subunit; fdrC2 (swp_0429): Fumarate reductase cytochrome b subunit; frdA (swp_0430): Succinate dehydrogenase flavoprotein subunit (EC 1.3.99.1); frdB (swp_0431): Succinate dehydrogenase iron-sulfur protein (EC 1.3.99.1).
- fahA-maiA. Site: TAGTGTGATTTAGCTCACGCTA at -140 (score 5). Genes: fahA (swp_1653): Fumarylacetoacetate hydrolase family protein; maiA (swp_1654): Maleylacetoacetate isomerase (EC 5.2.1.2).
- yfiA-2. Site: AAACGTGATTTAGATCACGACT at -76 (score 4.6). Genes: yfiA-2 (swp_3757): Ribosome hibernation protein YfiA.
- Sfri_4035-Sfri_4034-Sfri_4033. Site: AACCTTGATCTTAATCATAATT at -104 (score 4.1). Genes: Sfri_4035 (swp_4367): Conserved hypothetical signal peptide protein; Sfri_4034 (swp_4368): FMN-binding domain-containing protein; Sfri_4033 (swp_4369): PepSY-associated TM helix domain-containing protein.
- swp_4060. Site: TGAGGTGATGCATATCATAAAA at -318 (score 4.3). Genes: swp_4060: phospholipase A1 precursor (EC 3.1.1.32, EC 3.1.1.4); outer membrane phospholipase A.
- Sputcn32_0834-asnC. Site: TAATGCAATTGGTATTACAATA at -322 (score 3.9). Genes: Sputcn32_0834 (swp_4339): ribosomal large subunit pseudouridine synthase A (EC 4.2.1.70); asnC (swp_4340): regulatory protein AsnC.
- swp_2923. Site: TAGTTTGATGGAGCGCACGTTT at -184 (score 4.3). Genes: swp_2923: cytochrome c3.
- psrA-psrB-psrC. Site: AACTGTGAAACAACTCACAAAG at -191 (score 4.4). Genes: psrA (swp_1238): polysulfide reductase, subunit A; psrB (swp_1239): polysulfide reductase, subunit B; psrC (swp_1240): polysulfide reductase, subunit C.
- mtrD-mtrE-mtrF-omcA. Sites: TTATGTGACAAATCTCTCAACT at -308 (score 4.2); CAGTGTGACGTAGATCACGCTT at -185 (score 4.6). Genes: mtrD (swp_3272): periplasmic decaheme cytochrome c, MtrD; mtrE (swp_3273): outer membrane protein, MtrE; mtrF (swp_3274): surface localized decaheme cytochrome c lipoprotein, MtrF; omcA (swp_3275): surface localized decaheme cytochrome c lipoprotein, OmcA.
- swp_4302. Site: TTTAGTGATAGAGCACACAGAA at -180 (score 4.3). Genes: swp_4302: hypothetical protein.
- etfB-etfA. Site: TATTTCAATAAGGATCAAATAT at -276 (score 3.7). Genes: etfB (swp_3472): electron transfer flavoprotein, beta subunit; etfA (swp_3471): electron transfer flavoprotein, alpha subunit.
- SO3541. Site: ATGTGTGATCTGTATCACTCAG at -210 (score 4.5). Genes: SO3541 (swp_3737): sodium:alanine symporter family protein.
- purT. Site: CAGCGTGATCTGCCGCACGTTT at -147 (score 4.1). Genes: purT (swp_4077): phosphoribosylglycinamide formyltransferase 2 (EC 2.1.2.-).
- SO1603-SO1602-Sputcn32_1325-SO1599. Sites: ATATTAGATCTAAATCACACTT at -268 (score 4.5); TAACGTTAGTTACCACACAAAA at -238 (score 3.9). Genes: SO1603 (swp_3549): putative transcriptional regulator, inferred for PFA pathway; SO1602 (swp_3550): omega-3 polyunsaturated fatty acid synthase subunit, PfaA; Sputcn32_1325 (swp_3551): omega-3 polyunsaturated fatty acid synthase PfaB; SO1599 (swp_3553): omega-3 polyunsaturated fatty acid synthase subunit, PfaC.
- omp35. Site: AAACTTGATCTAGCCCACAATC at -150 (score 4.1). Genes: omp35 (swp_4514): outer membrane porin.
- SO2589. Site: GAATGTGATCTAGCTCACAGGT at -87 (score 4.2). Genes: SO2589 (swp_3059): isopenicillin N synthase.
- crp. Site: TTTATTGATAAGGTTCAAAAAA at -309 (score 4.2). Genes: crp (swp_0755): Cyclic AMP receptor protein Crp.
- ccmA-ccmB-ccmC-ccmD-ccmE. Sites: ATTTGTGATTTAAATCGCGTTA at -212 (score 5); ATATTCGAACTACATCAAATTG at -112 (score 3.8). Genes: ccmA (swp_2043): ABC transporter involved in cytochrome c biogenesis, ATPase component CcmA; ccmB (swp_2042): ABC transporter involved in cytochrome c biogenesis, CcmB subunit; ccmC (swp_2041): cytochrome c-type biogenesis protein CcmC, putative heme lyase for CcmE; ccmD (swp_2040): cytochrome c-type biogenesis protein CcmD, interacts with CcmCE; ccmE (swp_2039): cytochrome c-type biogenesis protein CcmE, heme chaperone.
- SO4520. Site: AAGTATGACTTACTTAACAAAA at -166 (score 4.2). Genes: SO4520 (swp_5018): Oxygen-independent coproporphyrinogen III oxidase, putative.
- swp_4118-nrfB-nrfC-nrfD-2. Site: TTATATAATGATTTTTATATTT at -97 (score 3.3). Genes: swp_4118: hypothetical protein; nrfB (swp_4117): Cytochrome c-type protein NrfB precursor; nrfC (swp_4116): 4Fe-4S ferredoxin iron-sulfur binding domain-containing protein; nrfD-2 (swp_4115): nitrite reductase, quinol dehydrogenase component, NrfD.
- fdrC-frdA-frdB. Site: TTTGTTGATCTATCTCACTGTT at -94 (score 3.9). Genes: fdrC (swp_0429): fumarate reductase cytochrome b subunit; frdA (swp_0430): succinate dehydrogenase flavoprotein subunit (EC 1.3.99.1); frdB (swp_0431): succinate dehydrogenase iron-sulfur protein (EC 1.3.99.1).
- ydhD. Site: ACTTGTGAAGTGTATCATTGTT at -153 (score 3.6). Genes: ydhD (swp_2753): Probable monothiol glutaredoxin ydhD.
- ppc-yceB. Site: TAAAGTGAGGTAGAGCACATTC at -106 (score 4.4). Genes: ppc (swp_2053): phosphoenolpyruvate carboxylase (EC 4.1.1.31); yceB (swp_2052): uncharacterized lipoprotein YceB precursor.
- lpdA. Site: GATTGTGATCAGTATCAAACAA at -113 (score 4.5). Genes: lpdA (swp_4749): Dihydrolipoamide dehydrogenase (EC 1.8.1.4).
- swp_3409-yfiA-1. Site: TGATGTGATAAAAAGCACTCAT at -177 (score 4.1). Genes: swp_3409: hypothetical protein swp_3409; yfiA-1 (swp_3408): ribosomal subunit interface protein.
- SO4134. Sites: TAAGGTTAACCTGATCACACTT at -306 (score 4); AAACATGATCTAACTCACAAAT at -88 (score 4.8). Genes: SO4134 (swp_4703): Protein of unknown function DUF465.
- Swoo_2741. Site: AAAAGTGATATTGCTCTCAAAT at -108 (score 4.7). Genes: Swoo_2741 (swp_1821): Alkyl hydroperoxide reductase subunit C-like protein.
- SO4142-SO4143-SO4144. Site: GAAAGTGATCGAGCTCAACTAT at -133 (score 4). Genes: SO4142 (swp_4577): cytochrome c family protein; SO4143 (swp_4578): hypothetical protein; SO4144 (swp_4579): octaheme tetrathionate reductase.
- moaA-moaB-moaC-moaD-moaE-modA-modB-modC. Site: TGAGGTGATTAGTGTCACAAAA at -222 (score 4.3). Genes: moaA (swp_5009): molybdenum cofactor biosynthesis protein MoaA; moaB (swp_5008): molybdenum cofactor biosynthesis protein MoaB; moaC (swp_5007): molybdenum cofactor biosynthesis protein MoaC; moaD (swp_5006): molybdenum cofactor biosynthesis protein MoaD; moaE (swp_5005): molybdenum cofactor biosynthesis protein MoaE; modA (swp_5004): molybdenum ABC transporter, substrate-binding protein (TC 3.A.1.8.1); modB (swp_5002): molybdenum transport system permease protein ModB (TC 3.A.1.8.1); modC (swp_5001): molybdenum transport ATP-binding protein ModC (TC 3.A.1.8.1).
- cymA. Site: ATTTGAGATCTAAAAAAAAATA at -276 (score 3.8). Genes: cymA (swp_4806): membrane anchored tetraheme cytochrome c, CymA.
- mdh. Site: AAAACAGATCTAAATCACAAAA at -46 (score 3.9). Genes: mdh (swp_4100): malate dehydrogenase (EC 1.1.1.37).
- lipB-lipA. Site: AAATGTGATCTGTCTTACATTT at -69 (score 5.2). Genes: lipB (swp_3928): Octanoate-[acyl-carrier-protein]-protein-N-octanoyltransferase; lipA (swp_3930): Lipoate synthase.
- fadE2. Site: AATTGTGACGTAGACCCGCAAA at -97 (score 3.5). Genes: fadE2 (swp_2312): Acyl-CoA dehydrogenase, short-chain specific (EC 1.3.99.2).
- prmA-nifR3-fis. Site: AATCGTGACTTTGCTCACCCTA at -286 (score 4.5). Genes: prmA (swp_0427): ribosomal protein L11 methyltransferase (EC 2.1.1.-); nifR3 (swp_0426): tRNA dihydrouridine synthase B (EC 1.-.-.-); fis (swp_0425): DNA-binding protein Fis.
- Shew_1222. Site: AAAGGTGAACTAGATCACAAAG at -105 (score 4.5). Genes: Shew_1222 (swp_1085): hypothetical protein.
- Shewana3_0734. Site: ACCTATGATTAATATCACACAT at -177 (score 3.9). Genes: Shewana3_0734 (swp_4513): outer membrane porin, putative.
- phk. Sites: CTGAGTGATACAGATCACACAT at -237 (score 4.5); AAATAAGATACAGGACACATTT at -96 (score 3.8). Genes: phk (swp_3738): Xylulose-5-phosphate phosphoketolase (EC 4.1.2.9).
- SO3421. Site: AGTCGTGATCTAAATCACGTTT at -366 (score 4.9). Genes: SO3421 (swp_3756): b-type cytochrome, putative.
- SO3683-SO3684. Site: GAAGTTGATCTTGCTCACAAAA at -113 (score 4). Genes: SO3683 (swp_1052): aldehyde dehydrogenase (EC 1.2.1.3); probable coniferyl aldehyde dehydrogenase (EC 1.2.1.68); SO3684 (swp_1051): transcriptional regulator, TetR family.
- etfD. Site: TTTTGTGACACTAATCACCTCA at -176 (score 4.4). Genes: etfD (swp_5010): Electron transfer flavoprotein-ubiquinone oxidoreductase (EC 1.5.5.1).
- swp_1671. Site: GAAAGTGACTTAAATCGCGTTT at -220 (score 3.8). Genes: swp_1671: hypothetical protein.
- hcp-hcr. Site: TAAGGTGATCTCTTTCATAGTT at -42 (score 4.4). Genes: hcp (swp_3762): Hydroxylamine reductase (EC 1.7.-.-); hcr (swp_3761): Flavodoxin reductases (ferredoxin-NADPH reductases) family 1.

Biological process: Carbon catabolism
Effector: Cyclic 3',5'-AMP
Regulator family: CRP
Regulator locus tag: swp_0755
Regulog: Crp - Shewanellaceae
